A mathematical model

Component membrane
  values: V = -62.83 millivolt, Cm = 1 microF per cm2
  d(V)/dtime = (-(i_Na + i_K + i_Leak + i_s + i_h)) / Cm
Component sodium_channel
  i_Na = 0.5 * m^3 * h * (V - 30)
Component sodium_channel_m_gate
  values: m = 0.047938
  alpha_m = 1 * (V + 37) / (-exp((V + 37) / (-10)) + 1)
  beta_m = 40 * exp((V + 62) / (-17.8))
  d(m)/dtime = alpha_m * (1 - m) - beta_m * m
Component sodium_channel_h_gate
  values: h = 0.95994
  alpha_h = 0.001209 * exp((V + 20) / (-6.534))
  beta_h = 1 / (1 + exp((V + 30) / (-10)))
  d(h)/dtime = alpha_h * (1 - h) - beta_h * h
Component potassium_channel
  i_K = 0.7 * n * (exp(0.0277 * (V + 90)) - 1) / exp(0.0277 * (V + 40))
Component potassium_channel_n_gate
  values: n = 0.509494
  alpha_n = 0.009 * 1 / (1 + exp((-(V + 3.8)) / 9.71)) + 0.0006
  beta_n = (-0.000225) * (V + 40) / (1 - exp((V + 40) / 13.3))
  d(n)/dtime = alpha_n * (1 - n) - beta_n * n
Component leakage_current
  i_Leak = 0.8 * (1 - exp((-(V + 60)) / 20))
Component calcium_channel
  i_s = 12.5 * (0.95 * d + 0.05) * (0.95 * f + 0.05) * (exp((V - 10) / 15) - 1)
Component calcium_channel_d_gate
  values: d = 3.2e-05
  alpha_d = 0.0145 * (V + 35) / (1 - exp((-(V + 35)) / 2.5)) + 0.03125 * V / (1 - exp((-V) / 4.8))
  beta_d = (-0.00421) * (V - 5) / (-exp((V - 5) / 2.5) + 1)
  d(d)/dtime = alpha_d * (1 - d) - beta_d * d
Component calcium_channel_f_gate
  values: f = 1
  alpha_f = (-0.000355) * (V + 20) / (-exp((V + 20) / 5.633) + 1)
  beta_f = 0.000944 * (V + 60) / (1 + exp((-(V + 29.5)) / 4.16))
  d(f)/dtime = alpha_f * (1 - f) - beta_f * f
Component hyperpolarization_activated_channel
  i_h = 0.4 * q * (V + 45)
Component hyperpolarization_activated_channel_q_gate
  values: q = 0.010759
  alpha_q = 0.00034 * (V + 100) / (exp((V + 100) / 4.4) - 1) + 4.95e-05
  beta_q = 0.0005 * (V + 40) / (1 - exp((-(V + 40)) / 6)) + 8.45e-05
  d(q)/dtime = alpha_q * (1 - q) - beta_q * q

This is Reconstruction of sino-atrial node pacemaker potential based on the voltage clamp experiments (CellML model, repository ModelEngineering/ExplorerSB).

Publication: PMID 7265560

This CellML version of the model has been checked in both OpenCell and COR and it runs to recreate the published results. The units have been checked and they balance.
ABSTRACT: The pacemaker activity of the S-A node cell was explained by reconstructing the pacemaker potential using a Hodgkin-Huxley type mathematical model which was based on the reported voltage clamp data. In this model four dynamic currents, the sodium current iNa, the slow inward current, is, the potassium current, iK, and the hyperpolarization-activated current, ih, in addition to a time-dependent leak current, i1 were included. The model simulated the spontaneous action potential the current voltage relationship, and the voltage clamp experiment in normal Tyrode solution of the rabbit S-A node. Furthermore, the changes of activity induced by the potassium current blocker Ba2+, by applying constant current, acetylcholine, and epinephrine were also reconstructed. It was strongly suggested that the pacemaker depolarization in the S-A node cell is mainly due to a gradual increase of iS during diastole, and that the contribution of iK is much less compared to the potassium current iK2 in the Purkinje fiber pacemaker depolarization. The rising phase of the action potential was due to iS and the plateau phase is determined by both the inactivation of iS and activation of iK.
The original paper reference is cited below:
Reconstruction of sino-atrial node pacemaker potential based on the voltage clamp experiments, K. Yanagihara, A. Noma and H. Irisawa, 1980, The Japanese Journal of Physiology, 30, 841-857. PubMed ID: 7265560